Reaction: 4-Carboxy-2-hydroxymuconate semialdehyde + H2O <=> 4-Methylene-2-oxoglutarate + Formate
KEGG reaction R04488

## Equation
4-Carboxy-2-hydroxymuconate semialdehyde + H2O <=> 4-Methylene-2-oxoglutarate + Formate

## Compounds
- H2O (C00001, H2O)
- Formate (C00058, CH2O2)
- 4-Carboxy-2-hydroxymuconate semialdehyde (C04484, C7H6O6)
- 4-Methylene-2-oxoglutarate (C06035, C6H6O5)

## Substrate-product pairs
- Formate / 4-Carboxy-2-hydroxymuconate semialdehyde (RC00754)
- 4-Carboxy-2-hydroxymuconate semialdehyde / 4-Methylene-2-oxoglutarate (RC01164)

## Pathways
- Benzoate degradation (map00362)
- Microbial metabolism in diverse environments (map01120)

## Enzymes
- (EC 3.7.1.-)
